MNXR206273: reaction in the MetaNetX namespace

Reaction: Lysopc A C26:1 (Delta 5) + R total 2 position = Phosphatidylcholine + H2O
Not balanced or not checked.
Compounds:
- Lysopc A C26:1 (Delta 5) (MNXM1560714; vmhM:pcholn261_hs), C34H69NO7P, charge 1, SMILES CCCCCCCCCCCCCCCCCCCCC=CCCCC(=O)OCC(O)COP(=O)(O)OCC[N+](C)(C)C
- R total 2 position (MNXM1563867; vmhM:Rtotal2), CO2*, charge -1, SMILES [*]C(=O)[O-]
- Phosphatidylcholine (MNXM1564056; vmhM:pchol_hs), C10H18NO8P*2, charge 0, SMILES [*]C(=O)OCC(COP(=O)([O-])OCC[N+](C)(C)C)OC([*])=O
- H2O (WATER; mnx:WATER), H2O, charge 0, SMILES [H]O[H]

The same reaction in each source database:
- VMH PCHOLN261_HSPLA2: Water + Phosphatidylcholine => h + R total 2 position + Lysopc A C26:1 (Delta 5)
